DDX47: innate immunity interactions
Curated in InnateDB. Organism: Homo sapiens.

APP interacts with DDX47 (physical association). protein array, PMID 21832049
Phosphorylation of DDX47 by SRPK1 (phosphorylation reaction; SRPK1 as enzyme, DDX47 as enzyme target). protein kinase assay, PMID 23602568